hsa-miR-5689
Mus musculus, miRTarBase

Content: experimentally tested microRNA to target interactions; genes are those of the organism named

Weak evidence from HITS-CLIP聽, PMID 24038734 (1):
- Prkx (protein kinase, X-linked)
